Reaction class: C2b-C4a:N2y+*-*+O4a:C2b-C2b
KEGG reaction class RC02351 (atom-type changes at the reaction centre, the different atoms and the matched atoms)

Substrate-product pairs:
* Amaranthin / Betalamic acid
* Betalamic acid / Betanidin
* Betalamic acid / Betanin
* Betalamic acid / 2-Descarboxy-betanidin

Reactions:
* cyclo-Dopa-glucuronylglucoside + Betalamic acid <=> Amaranthin + H2O (R08818)
* cyclo-Dopa 5-O-glucoside + Betalamic acid <=> Betanin + H2O (R08820)
* 2-Carboxy-2,3-dihydro-5,6-dihydroxyindole + Betalamic acid <=> Betanidin + H2O (R08821)
* 2-Descarboxy-cyclo-dopa + Betalamic acid <=> 2-Descarboxy-betanidin + H2O (R08834)

Pathways:
* Betalain biosynthesis (rn00965)
* Metabolic pathways (rn01100)
* Biosynthesis of secondary metabolites (rn01110)
